Pathway: (R)-mevalonate biosynthesis
Organism: Methanocella arvoryzae (strain DSM 22066 / NBRC 105507 / MRE50)

Class: Metabolic intermediate biosynthesis

Sub-pathway: (R)-mevalonate from acetyl-CoA
Step 2 of 3: Hydroxymethylglutaryl-CoA synthase, gene UNCMA_25380, UniProt Q0W7K1, EC 2.3.3.10
  acetoacetyl-CoA + acetyl-CoA + H2O => (3S)-3-hydroxy-3-methylglutaryl-CoA + CoA + H(+) [RHEA:10188]
  Function: Catalyzes the condensation of acetyl-CoA with acetoacetyl-CoA to form 3-hydroxy-3-methylglutaryl-CoA (HMG-CoA). Functions in the mevalonate (MVA) pathway leading to isopentenyl diphosphate (IPP), a key precursor for the biosynthesis of isoprenoid compounds that are building blocks of archaeal membrane lipids.
  Evidence for the pathway: by sequence model
